# 4-Amino-2-nitrotoluene
KEGG compound C18320

Properties:
  Formula: C7H8N2O2
  Exact mass: 152.0586
  Mol weight: 152.15

Reactions:
  2,4-Dinitrotoluene + 3 NADH + 3 H+ <=> 4-Amino-2-nitrotoluene + 3 NAD+ + 2 H2O (R09232, EC 1.7.1.-)
  4-Amino-2-nitrotoluene + 3 NADH + 3 H+ <=> 2,4-Diaminotoluene + 3 NAD+ + 2 H2O (R09235, EC 1.7.1.-)
  2,4-Dinitrotoluene + 3 NADPH + 3 H+ <=> 4-Amino-2-nitrotoluene + 3 NADP+ + 2 H2O (R09242, EC 1.7.1.-)
  4-Amino-2-nitrotoluene + 3 NADPH + 3 H+ <=> 2,4-Diaminotoluene + 3 NADP+ + 2 H2O (R09243, EC 1.7.1.-)

Pathways:
  Nitrotoluene degradation (map00633)
  Microbial metabolism in diverse environments (map01120)

Cross-references:
  CAS: 119-32-4
  PubChem: 103061502
  ChEBI: 81670
